# Mirtazapine H1-Antihistamine Blood Vessel Constriction Action Pathway (SMP0174980, PW176666)

Organism: Homo sapiens
Category: Metabolite Pathway / Drug Action

## Summary
Mirtazapine is a first-generation ethanolamine H1-antihistamine. H1-antihistamines interfere with the agonist action of histamine at the H1 receptor and are administered to attenuate inflammatory process in order to treat conditions such as allergic rhinitis, allergic conjunctivitis, and urticaria. H1-antihistamines act on H1 receptors in T-cells to inhibit the immune response, in blood vessels to constrict dilated blood vessels, and in smooth muscles of lungs and intestines to relax those muscles. Allergies causes blood vessel dilation which causes swelling (edema) and fluid leakage. Mirtazapine inhibits the H1 histamine receptor on blood vessel endothelial cells. This normally activates the Gq signalling cascade which activates phospholipase C which catalyzes the production of Inositol 1,4,5-trisphosphate (IP3) and Diacylglycerol (DAG). Because of the inhibition, IP3 doesn't activate the release of calcium from the sarcoplasmic reticulum, and DAG doesn't activate the release of calcium into the cytosol of the endothelial cell. This causes a low concentration of calcium in the cytosol, and it, therefore, cannot bind to calmodulin. Calcium bound calmodulin is required for the activation of the calmodulin-binding domain of nitric oxide synthase. The inhibition of nitric oxide synthesis prevents the activation of myosin light chain phosphatase. This causes an accumulation of myosin light chain-phosphate which causes the muscle to contract and the blood vessel to constrict, decreasing the swelling and fluid leakage from the blood vessels caused by allergens.

## Proteins
Protein kinase C alpha type (PRKCA, P17252); Histamine H1 receptor (HRH1, P35367); Nitric oxide synthase, endothelial (NOS3, P29474); Voltage-dependent P/Q-type calcium channel subunit alpha-1A (CACNA1A, O00555); Voltage-dependent L-type calcium channel subunit beta-1 (CACNB1, Q02641); Voltage-dependent calcium channel subunit alpha-2/delta-2 (CACNA2D2, Q9NY47); Inositol 1,4,5-trisphosphate receptor type 1 (ITPR1, Q14643); Myosin light chain 3 (MYL3, P08590); Calmodulin-1 (CALM1, P0DP23); Myosin light chain kinase, smooth muscle (MYLK, Q15746); Phospholipase; Calmodulin

## Genes in the diagram
GNAQ, PLCB1, PPP1CB

## Compounds and other labels in the diagram
Activation; Calcium; Citrulline; diacylglycerol; FAD; Flavin Mononucleotide; Histamine; Hydrogen Ion; Inhibition; Inositol 1,4,5-trisphosphate; L-Arginine; Magnesium; Manganese; Mirtazapine; NADP; NADPH; Nitric oxide; Oxygen; Phosphatidylinositol 4,5-bisphosphate; Protein; Tetrahydrobiopterin; Water

## References
PMID 22035879, PMID 7913608, PMID 2174351, PMID 11752352, PMID 2890562, PMID 6701456, PMID 1678430, PMID 4074605, PMID 6449094, PMID 29126136, PMID 6385987, PMID 7925473, PMID 12508121, PMID 3417683, PMID 3357795, PMID 2789520, PMID 11118617